MNXR189370: NADPH dehydrogenase

Reaction: AH2 (MNXM1105763) + NADP(+) (MNXM5) = A (MNXM35) + NADPH (MNXM738702)
Not balanced or not checked.
Compounds:
- AH2 (MNXM1105763; chebi:17499), H4*, charge 0, SMILES [H][*]([H])([H])[H]
- NADP(+) (MNXM5; chebi:58349), C21H25N7O17P3, charge -3, SMILES NC(=O)C1=CC=C[N+]([C@@H]2O[C@H](COP(=O)([O-])OP(=O)([O-])OC[C@H]3O[C@@H](N4C=NC5=C4N=CN=C5N)[C@H](OP(=O)([O-])[O-])[C@@H]3O)[C@@H](O)[C@H]2O)=C1
- A (MNXM35; chebi:13193), H4*, charge 0, SMILES [H][*]([H])([H])[H]
- NADPH (MNXM738702; chebi:57783), C21H26N7O17P3, charge -4, SMILES NC(=O)C1=CN([C@@H]2O[C@H](COP(=O)([O-])OP(=O)([O-])OC[C@H]3O[C@@H](N4C=NC5=C4N=CN=C5N)[C@H](OP(=O)([O-])[O-])[C@@H]3O)[C@@H](O)[C@H]2O)C=CC1
EC numbers: 1.6.99.1 (NADPH dehydrogenase)

The same reaction in each source database:
- Rhea 13149: A + NADPH + H(+) = AH2 + NADP(+)
